3-Oxoacyl-[acyl-carrier protein] (cpd11726) in ModelSEED biochemistry

formula C3H2O2R2S, charge 0, mass 104.0; SMILES *CCCCCC(=O)CC(=O)SCCNC(=O)CCNC(=O)[C@H](O)C(C)(C)COP(=O)([O-])OC[C@H]([NH2+]*)C(*)=O

Synonyms: 3-oxoacyl-meromycolyl-ACP; B-KETOACYL-ACP; CH3(CH2)xCOCH2CO-S-ACP; Medium-Chain-3-oxo-ACPs; VL-Monounsaturated-3-Oxo-Acyl-ACPs; a 3-ketoacyl-[acp]; a 3-oxoacyl-[ACP]; a 3-oxoacyl-[acp]

KEGG C00685; MetaCyc 3-oxoacyl-meromycolyl-ACP, B-KETOACYL-ACP, Medium-Chain-3-oxo-ACPs

Formed in:
- NAD + (R)-3-Hydroxyacyl-[acyl-carrier protein] <=> NADH + H+ + 3-Oxoacyl-[acyl-carrier protein] (rxn06236, EC 1.1.1.212)
- NADP + (R)-3-Hydroxyacyl-[acyl-carrier protein] <=> NADPH + H+ + 3-Oxoacyl-[acyl-carrier protein] (rxn06237, EC 1.1.1.100)
- Malonyl-acyl-carrierprotein- + Acyl-[acyl-carrier protein] <=> CO2 + ACP + 3-Oxoacyl-[acyl-carrier protein] (rxn06238, EC 2.3.1.41)
- Malonyl-acyl-carrierprotein- + Saturated-Fatty-Acyl-ACPs <=> CO2 + ACP + 3-Oxoacyl-[acyl-carrier protein] (rxn17770, EC 2.3.1.41)
- Malonyl-acyl-carrierprotein- + Acyl-[acyl-carrier protein] + Saturated-Fatty-Acyl-ACPs <=> CO2 + ACP + 3-Oxoacyl-[acyl-carrier protein] (rxn27546, EC 2.3.1.41)
- H+ + Malonyl-acyl-carrierprotein- + VL-Monounsaturated-acyl-ACPs <=> CO2 + ACP + 3-Oxoacyl-[acyl-carrier protein] (rxn44873)
- NADP + a (3R)-hydroxyacyl-[ACP] <=> NADPH + H+ + 3-Oxoacyl-[acyl-carrier protein] (rxn49136)
- NAD + a (3R)-hydroxyacyl-[ACP] <=> NADH + H+ + 3-Oxoacyl-[acyl-carrier protein] (rxn49317)
- H+ + Malonyl-acyl-carrierprotein- + Long-Chain-Acyl-ACPs <=> CO2 + ACP + 3-Oxoacyl-[acyl-carrier protein] (rxn49510)
- H+ + Malonyl-acyl-carrierprotein- + an acyl-CoA <=> CoA + CO2 + 3-Oxoacyl-[acyl-carrier protein] (rxn51919)
- H+ + Malonyl-acyl-carrierprotein- + Medium-Chain-Acyl-ACPs <=> CO2 + ACP + 3-Oxoacyl-[acyl-carrier protein] (rxn57537)
Consumed in:
- H2O + 3-Oxoacyl-[acyl-carrier protein] <=> H+ + ACP + 3-Oxo acid (rxn42860)
- Glycerone-phosphate + 3-Oxoacyl-[acyl-carrier protein] <=> ACP + CPD-19941 (rxn45609)
- Glycerone-phosphate + 3-Oxoacyl-[acyl-carrier protein] <=> ACP + a 2-oxo-3-(phosphooxy)propyl medium-chain 3-oxoalkanoate (rxn54172)